MIR203: innate immunity interactions
Curated in InnateDB. Organism: Homo sapiens.

E2F1 interacts with MIR203 (physical association; MIR203 dna). chromatin immunoprecipitation assay, esophageal squamous cell carcinoma cell line, PMID 25216463
IL24 interacts with MIR203 (transcriptional regulation; MIR203 rna, IL24 rna). enzymatic study, epithelial cell, embryonic kidney cell line, PMID 22917968
MIR203 interacts with PIK3CA (translational regulation; MIR203 rna, PIK3CA rna). enzymatic study, epithelial cell, lung adenocarcinoma cell line, PMID 24996183
MIR203 interacts with TNF (transcriptional regulation; MIR203 rna, TNF rna). enzymatic study, epithelial cell, embryonic kidney cell line, PMID 22917968
SOCS3 interacts with MIR203 (transcriptional regulation; MIR203 rna, SOCS3 rna). enzymatic study, epithelial cell, embryonic kidney cell line, PMID 22917968
SOCS6 interacts with MIR203 (transcriptional regulation; MIR203 rna, SOCS6 rna). enzymatic study, epithelial cell, embryonic kidney cell line, PMID 22917968
TP63 interacts with MIR203 (transcriptional regulation; MIR203 rna, TP63 rna). enzymatic study, epithelial cell, embryonic kidney cell line, PMID 22917968